Pathway figure: Immune cells in liver regeneration
Paper: Immune cells in liver regeneration. Na Li, et al. Oncotarget. 2017 Jan 10;8(2):3628-3639. PMC5356908, F2
Candidate Homo sapiens genes, from OCR of the figure and alias matching: C3, C5, MYD88, ICAM1, STAT3
Candidate Mus musculus genes, from OCR of the figure and alias matching: C3, Myd88, Stat3

Caption: In response to partial hepatectomy, the liver shows an acute phase response, during which the liver is enriched in several chemotaxis mediators for macrophages, such as osteopontin (mainly secreted by biliary epithelial cells []), MCP-1 (mainly secreted by hepatic stellate cells and biliary epithelial cells [, ] ), and ICAM-1 (mainly secreted by sinusoidal endothelial cells []). In the liver, the increased levels of LPS as well as reactive oxygen species (ROS) activate the complement system and the TLR/MyD88 pathway in macrophages. This leads to the activation of NFκB and results in the release of inflammatory cytokines TNF-α and IL-6. TNF-α could function in an autocrine manner and further activate NFκB. IL-6 binds to its receptors on hepatocytes and activate STAT3 signaling, thus promote the proliferation of hepatocytes. Abbreviations: MCP-1, monocyte chemoattractant protein-1; ICAM-1, intercellular adhesion molecule 1; ROS, reactive oxygen species; TNF-α, tumor necrosis factor-α; IL-6, interlukin-6; STAT3, Signal transducer and activator of transcription 3.
